Gsn (MGI:MGI:95851)
Organism: Mus musculus
Type: Gene Ontology causal activity model

Annotated activities:
- Gsn acts causally upstream of or within vesicle-mediated transport [PMID 11514591]
- Gsn acts causally upstream of or within cellular response to type II interferon [PMID 19144319]
- Gsn has protein binding; input Rabl2; occurs in testis [PMID 23055941]
Other statements:
- Gsn (located in lamellipodium) [PMID 15294161]
- Gsn (located in phagocytic vesicle) [PMID 19144319]